Loss of Function of SMAD2/3 in Cancer

Organism: Homo sapiens
Source: Reactome R-HSA-3304349

Parent pathway: Signaling by TGF-beta Receptor Complex in Cancer
Contains the pathways:
- SMAD2/3 Phosphorylation Motif Mutants in Cancer
- SMAD2/3 MH2 Domain Mutants in Cancer

Loss-of-function of SMAD2 and SMAD3 in cancer occurs less frequently than the loss of SMAD4 function and was studied in most detail in colorectal cancer (Fleming et al. 2013).
Similarly to SMAD4, coding sequence mutations in SMAD2 and SMAD3 in cancer cluster in the MH2 domain, involved in the formation of transcriptionally active heterotrimers with SMAD4. Another region of SMAD2 and SMAD3 that is frequently mutated in cancer is the phosphorylation motif Ser-Ser-X-Ser at the very C-terminus (Fleming et al. 2013). The phosphorylation of this conserved motif by the activated TGF-beta receptor complex is an essential step in SMAD2 and SMAD3 activation and a prerequisite for the formation of heterotrimers with SMAD4 (Chacko et al. 2001, Chacko et al. 2004).
Smad2 knockout mice die at embryonic day 8.5, with impaired visceral endoderm function and deficiency in mesoderm formation. Smad2+/- heterozygotes appear normal and are fertile (Hamamoto et al. 2002). While polyps of compound Smad2+/-;Apc+/- mice show no difference in the number, size or histopathology from the polyps of Apc+/- mice (Takaku et al. 2002, Hamamoto et al. 2002), Smad2+/-;Apc+/- mice develop extremely large intestinal tumors and multiple invasive cancers not observed in Apc+/- mice. Therefore, loss of Smad2 does not contribute to initiation of intestinal tumorigenesis, but accelerates malignant progression (Hamamoto et al. 2002). Smad3 knockout mice are viable and fertile but die between 4 and 6 months of age from colorectal adenocarcinoma (Zhu et al. 1998), indicating that the loss of Smad3 initiates intestinal tumorigenesis.
References, PMID: 15350224, 12183405, 12384562, 23139211, 11224571, 9753318

Participating genes (sub-pathways included) (7): SMAD2, SMAD3, SMAD4, TGFB1, TGFBR1, TGFBR2, ZFYVE9